SEPTIN9-DT (Homo sapiens): relations recorded in Comparative Toxicogenomics Database

SEPTIN9-DT is affected by S-(1,2-dichlorovinyl)-L-cysteine [PMID 35811015]; lipopolysaccharide [PMID 35811015].